Pathway figure: Graphic summary
Paper: Efficacy of Intense Pulsed Light AOPT‐LTL Technique in the Treatment of Melasma: An In Vivo and Clinical Study. Jing Wang, et al. J Cosmet Dermatol. 2025 Sep 08;24(9). PMC12415836, F7

Caption: Graphic summary. AOPT‐LTL treatment counters melasma by reducing melanogenesis, inflammation, angiogenesis, mast cell infiltration, and collagen degeneration via inhibiting the SCF/c‐KIT ligand/receptor pathway in the guinea pig model
